Reaction: fagopyritol B3 (MNXM1368701) [side 1] + H(+) (MNXM1) [side 1] + ADP (MNXM40333) [side 1] + phosphate (MNXM9) [side 1] = fagopyritol B3 (MNXM1368701) [side 2] + ATP (MNXM3) [side 1] + H2O (WATER) [side 1]
Mass and charge balanced. Transport between compartments.
Compounds:
- fagopyritol B3 (MNXM1368701; seedM:cpd25113), C24H42O21, charge 0, SMILES OC[C@H]1O[C@H](OC[C@H]2O[C@H](OC[C@H]3O[C@H](O[C@@H]4[C@H](O)[C@H](O)[C@@H](O)[C@@H](O)[C@@H]4O)[C@H](O)[C@@H](O)[C@H]3O)[C@H](O)[C@@H](O)[C@H]2O)[C@H](O)[C@@H](O)[C@H]1O
- H(+) (MNXM1; mnx:PROTON), H, charge 1, SMILES [H+]
- ADP (MNXM40333; chebi:456216), C10H12N5O10P2, charge -3, SMILES NC1=NC=NC2=C1N=CN2[C@@H]1O[C@H](COP(=O)([O-])OP(=O)([O-])[O-])[C@@H](O)[C@H]1O
- phosphate (MNXM9; chebi:43474), HO4P, charge -2, SMILES [H]OP(=O)([O-])[O-]
- ATP (MNXM3; chebi:30616), C10H12N5O13P3, charge -4, SMILES NC1=NC=NC2=C1N=CN2[C@@H]1O[C@H](COP(=O)([O-])OP(=O)([O-])OP(=O)([O-])[O-])[C@@H](O)[C@H]1O
- H2O (WATER; mnx:WATER), H2O, charge 0, SMILES [H]O[H]

The same reaction in each source database:
- ModelSEED: H2O [inside] + ATP [inside] + fagopyritol B3 [outside] = ADP [inside] + Phosphate [inside] + H+ [inside] + fagopyritol B3 [inside]

Names: ATP phosphohydrolase (disaccharide-importing); 3.6.3.18-RXN.ce.metaexp.CPD-8255_CPD-8255; oligosaccharide-transporting ATPase
EC numbers: 3.6.3.18 (Transferred entry: 7.5.2.2)
Source identifiers: ModelSEED rxn18566
MetaNetX MNXR174885
